Relations of Homo sapiens PRPH2 in Comparative Toxicogenomics Database, through Pathway Commons
This database curates links between chemicals and genes. Its gene-to-gene pairs are inferred by rule, often only because both genes are linked to the same chemical, so the cited papers may not show a direct effect.

PRPH2 is affected by CGP 52608 [PMID 28238834]; Resveratrol [PMID 23557933]; aristolochic acid A [PMID 33212167]; triclosan [PMID 30510588].
PRPH2 is in a complex with RORA.